Data on one enzyme class from the literature (BRENDA) (part 1 of 3)
Reaction: release of an N-terminal dipeptide, Xaa-Yaa-/-, preferentially when Yaa is Ala or Pro. Substrates are oligopeptides, preferentially tripeptides
Natural substrates and products in Homo sapiens: Arg-Pro-Lys-Pro + H2O -> Arg-Pro + Lys-Pro (fragments of substance P) [Maes 2007]; bradykinin + H2O -> ? [Maes 2007]; casomorphin + H2O -> ? [Maes 2007]; Substance P + H2O -> ? [Maes 2007]
Substrates and products in Homo sapiens: Lys-Ala-4-methylcoumaryl-7-amide + H2O -> Lys-Ala + 7-amino-4-methylcoumarin [Mantle 1991, Sakai 1987, Nagatsu 1985]; Phe-Pro-4-methylcoumarin 7-amide + H2O -> Phe-Pro + 7-amino-4-methylcoumarin [Mantle 1991]; Ala-Ala-4-nitroanilide + H2O -> Ala-Ala + 4-nitroaniline [Sakai 1987]; Ala-Pro-4-nitroanilide + H2O -> Ala-Pro + 4-nitroaniline [Sakai 1987]; Arg-Pro-4-nitroanilide + H2O -> Arg-Pro + 4-nitroaniline [Sakai 1987]; Asp-Pro-4-nitroanilide + H2O -> Asp-Pro + 4-nitroaniline [Sakai 1987]; Glu-Pro-4-nitroanilide + H2O -> Glu-Pro + 4-nitroaniline [Sakai 1987]; Gly-Pro-4-nitroanilide + H2O -> Gly-Pro + 4-nitroaniline [Sakai 1987]; L-Lys-L-Ala-7-amido-4-methylcoumarin + H2O -> L-Lys-L-Ala + 7-amino-4-methylcoumarin [Sakai 1987]; Lys-Pro-4-nitroanilide + H2O -> Lys-Pro + 4-nitroaniline [Sakai 1987]; Ala-Pro-2-(4-methoxy)-naphthylamine + H2O -> ? [Gossrau 1980]; Lys-Pro-2-(4-methoxy)-naphthylamine + H2O -> ? [Gossrau 1980]; Ala-Pro-amino-4-trifluoromethylcoumarin + H2O -> Ala-Pro + amino-4-trifluoromethylcoumarin [Leiting 2003]; Gly-Ala-7-amido-4-methylcoumarin + H2O -> Gly-Ala + 7-amino-4-methylcoumarin [Leiting 2003]; Gly-Pro-7-amido-4-methylcoumarin + H2O -> Gly-Pro + 7-amino-4-methylcoumarin [Leiting 2003]; Lys-Ala-7-amido-4-methylcoumarin + H2O -> Lys-Ala + 7-amino-4-methylcoumarin [Leiting 2003]; Lys-Pro-7-amido-4-methylcoumarin + H2O -> Lys-Pro + 7-amino-4-methylcoumarin [Leiting 2003]; specific for Pro at position P1 [Leiting 2003]; Nle-Nle-rhodamine + H2O -> Nle-Nle + rhodamine [Leiting 2003]; Nle-Pro-7-amido-4-methylcoumarin + H2O -> Nle-Pro + 7-amino-4-methylcoumarin [Leiting 2003]; Nle-Pro-rhodamine + H2O -> Nle-Pro + rhodamine [Leiting 2003]; Gly-Pro-4-nitroanilide + H2O -> Gly-Pro + 4-nitroaniline (specific for proline) [Stoeckel-Maschek 2000]; Ala-Pro-p-nitroanilide + H2O -> Ala-Pro + p-nitroaniline [Maes 2005, Van der Veken 2007]; Arg-Pro-p-nitroanilide + H2O -> Arg-Pro + p-nitroaniline [Maes 2005]; Asn-Pro-p-nitroanilide + H2O -> Asn-Pro + p-nitroaniline [Maes 2005]; Gly-Pro-p-nitroanilide + H2O -> Gly-Pro + p-nitroaniline [Maes 2005, Van der Veken 2007]; His-Ala-p-nitroanilide + H2O -> His-Ala + p-nitroaniline [Maes 2005]; His-Pro-p-nitroanilide + H2O -> His-Pro + p-nitroaniline [Maes 2005]; Lys-Ala-p-nitroanilide + H2O -> Lys-Ala + p-nitroaniline [Maes 2005]; Lys-Pro-p-nitroanilide + H2O -> Lys-Pro + p-nitroaniline [Maes 2005, Van der Veken 2007]; Nle-Nle-p-nitroanilide + H2O -> Nle-Nle + p-nitroaniline [Maes 2005]
Substrates and products in Homo sapiens: Phe-Pro-p-nitroanilide + H2O -> Phe-Pro + p-nitroaniline [Maes 2005]; Pro-Ala-p-nitroanilide + H2O -> Pro-Ala + p-nitroaniline [Maes 2005]; Ser-Pro-p-nitroanilide + H2O -> Ser-Pro + p-nitroaniline [Maes 2005]; Tyr-Ala-p-nitroanilide + H2O -> Tyr-Ala + p-nitroaniline [Maes 2005]; Ala and Pro are the preferred residues in the P1 position [Maes 2007]; Ala-Ala-Ala + H2O -> Ala-Ala + Ala (54% activity compared to Met-Ala-Ser) [Sentandreu 2007a]; Ala-Ala-Ala-Ala + H2O -> Ala-Ala + Ala-Ala (39% activity compared to Met-Ala-Ser) [Sentandreu 2007a]; Gly-Pro-Ala + H2O -> Gly-Pro + Ala (96% activity compared to Met-Ala-Ser) [Sentandreu 2007a]; Gly-Pro-Gly-Gly + H2O -> Gly-Pro + Gly-Gly (16% activity compared to Met-Ala-Ser) [Sentandreu 2007a]; Met-Ala-Ser + H2O -> Met-Ala + Ser (100% activity) [Sentandreu 2007a]; no activity with Ala-Ala-Ala-Ala-Ala, Arg-Pro-Lys-Pro (substance P 1-4), and Arg-Pro-Pro-Gly-Phe (bradikinin1-5) [Sentandreu 2007a]
Inhibitors (-) in Homo sapiens: Cd2+ [Mantle 1991]; Co2+ [Mantle 1991]; Cu2+ [Mantle 1991]; Hg2+ [Mantle 1991]; bestatin [Sakai 1987]; diisopropyl fluorophosphate [Sakai 1987, Gossrau 1980]; phenylmethylsulfonyl fluoride [Sakai 1987]; Tris [Sakai 1987, Gossrau 1980]; Diprotin A (not selective for the enzyme) [Leiting 2003]; Ile cyanothiazolidide (not selective for the enzyme) [Leiting 2003]; Lys piperidide (not selective for the enzyme) [Leiting 2003]; Lys thiazolidide (not selective for the enzyme) [Leiting 2003]; threo-Ile thiazolidide (not selective for the enzyme) [Leiting 2003]; Val pyrrolidide (not selective for the enzyme) [Leiting 2003]; Val thiazolidide (not selective for the enzyme) [Leiting 2003]; Ala-PSI[CS-N]-pyrrolidine (competitive) [Stoeckel-Maschek 2000]; Ala-PSI[CS-N]-thiazolidine (competitive) [Stoeckel-Maschek 2000]; Ala-pyrrolidine (competitive) [Stoeckel-Maschek 2000]; Ala-thiazolidine (competitive) [Stoeckel-Maschek 2000]; Ile-PSI[CS-N]-pyrrolidine (competitive) [Stoeckel-Maschek 2000]; Ile-PSI[CS-N]-thiazolidine (competitive) [Stoeckel-Maschek 2000]; Ile-pyrrolidine (competitive) [Stoeckel-Maschek 2000]; Ile-thiazolidine (competitive) [Stoeckel-Maschek 2000]; isomerization of the thiazolidine derivatives [Stoeckel-Maschek 2000]; Phe-PSI[CS-N]-pyrrolidine (competitive) [Stoeckel-Maschek 2000]; Phe-PSI[CS-N]-thiazolidine (competitive) [Stoeckel-Maschek 2000]; Phe-pyrrolidine (competitive) [Stoeckel-Maschek 2000]; Phe-thiazolidine (competitive) [Stoeckel-Maschek 2000]; Val-PSI[CS-N]-pyrrolidine (competitive) [Stoeckel-Maschek 2000]; Val-PSI[CS-N]-thiazolidine (competitive) [Stoeckel-Maschek 2000]; Val-pyrrolidine (competitive) [Stoeckel-Maschek 2000]; Val-thiazolidine (competitive) [Stoeckel-Maschek 2000]; lysyl-piperidide [Maes 2005]; N-(4-chlorobenzyl)-4-oxo-4-(1-piperidinyl)-1,3-(S)-butane-diamine dihydrochloride [Maes 2005, Maes 2006]; (3S)-N1-(4-chlorobenzyl)-4-(2-methylpiperidin-1-yl)-4-oxobutane-1,3-diamine (IC50: 2.3 mM; IC50: 2.3 nM) [Senten 2004]; (3S)-N1-(4-chlorobenzyl)-4-(3-fluoropiperidin-1-yl)-4-oxobutane-1,3-diamine (0.62 nM; IC50: 0.62 nM) [Senten 2004]; (3S)-N1-(4-chlorobenzyl)-4-(3-methylpiperidin-1-yl)-4-oxobutane-1,3-diamine (IC50: 1.13 nM) [Senten 2004]; (3S)-N1-(4-chlorobenzyl)-4-(4-fluoropiperidin-1-yl)-4-oxobutane-1,3-diamine (IC50: 0.39 nM) [Senten 2004]; (3S)-N1-(4-chlorobenzyl)-4-(4-methylpiperidin-1-yl)-4-oxobutane-1,3-diamine (IC50: 0.55 nM) [Senten 2004]; (3S)-N1-(4-chlorobenzyl)-4-oxo-4-piperidin-1-ylbutane-1,3-diamine (IC50: 1.1 nM) [Senten 2004]
Inhibitors (-) in Homo sapiens: 1-((2S)-2-amino-4-((4-chlorobenzyl)amino)butanoyl)piperidin-3-ol (IC50: 54.7 nM) [Senten 2004]; 1-((2S)-2-amino-4-[(4-chlorobenzyl)amino]butanoyl)piperidin-4-ol (IC50: 113 nM) [Senten 2004]; 1-((2S)-2-amino-4-[(4-chlorobenzyl)amino]butanoyl)piperidine-2-carbonitrile (IC50: 6.5 nM) [Senten 2004]; 1-[(2S)-2-amino-4-(benzylamino)butanoyl]piperidine-2-carbonitrile (IC50: 4.0 nM) [Senten 2004]; 1-[(2S)-2-amino-4-[(4-chlorobenzyl)amino]butanoyl]piperidin-3-ol (IC50: 54.7 nM) [Senten 2004]; 1-[(2S)-2-amino-4-[(4-chlorobenzyl)amino]butanoyl]piperidin-4-ol (IC50: 113 nM) [Senten 2004]; 1-[(2S)-2-amino-4-[(4-chlorobenzyl)amino]butanoyl]piperidine-2-carbonitrile (IC50: 6.5 nM) [Senten 2004]; 3-((3-(S)-amino-4-oxo-4-(1-piperidinyl)butyl)aminomethyl)-benzonitrile (IC50: 2.7 nM) [Senten 2004]; 4-oxo-4-(1-piperidinyl)-N1 -(4-piperidinyl)-1,3-(S)-butanedi-amine (IC50: 85 nM) [Senten 2004]; 4-oxo-4-(1-piperidinyl)-N1-(2-thienylmethyl)-1,3-(S)-butanediamine (IC50: 0.8 nM) [Senten 2004]; 4-oxo-4-(1-piperidinyl)-N1-(4-pyridinylmethyl)-1,3-(S)-butanediamine (IC50: 0.75 nM) [Senten 2004]; 4-oxo-4-(1-piperidinyl)-N3-(4-piperidinyl)-1,3-(S)-butanediamine (IC50: 0.017 mM) [Senten 2004]; 4-oxo-N1-(2-phenylethyl)-4-(1-piperidinyl)-1,3-(S)-butanediamine (IC50: 0.9 nM) [Senten 2004]; 4-oxo-N1-(3-phenylpropyl)-4-(1-piperidinyl)-1,3-(S)-butanediamine (IC50: 1.91 nM) [Senten 2004]; 4-oxo-N1-phenyl-4-(1-piperidinyl)-1,3-(S)-butanediamine (IC50: 0.0015 mM) [Senten 2004]; 6-((3-(S)-amino-4-oxo-4-(1-piperidinyl)butyl)amino)nicotinonitrile (IC50: 0.0046 mM) [Senten 2004]; N-[3-(S)-amino-4-oxo-4-(1-piperidinyl)butyl]acetamide (IC50: 0.0015 mM) [Senten 2004]; N-[3-(S)-amino-4-oxo-4-(1-piperidinyl)butyl]guanidine bis-(trifluoroacetate) (IC50: 0.0018 mM) [Senten 2004]; N-[3-amino-1-(S)-(1-piperidinylcarbonyl)propyl]guanidine bis-(trifluoroacetate) (IC50: 0.0074 mM) [Senten 2004]; N-[3-amino-4-oxo-4-(1-piperidinyl)butyl]benzamide (IC50: 0.0074 mM) [Senten 2004]; N1 -(4-methoxybenzyl)-4-oxo-4-(1-piperidinyl)-1,3-(S)-butanediamine (IC50: 0.66 nM) [Senten 2004]; N1,N1-di(4-chlorobenzyl)-4-oxo-4-(1-piperidinyl)-1,3-(S)-butanediamine (IC50: 4.2 nM) [Senten 2004]; N1,N1-dibenzyl-4-oxo-4-(1-piperidinyl)-1,3-(S)-butanediamine (IC50: 0.6 nM) [Senten 2004]; N1-(1-naphthylmethyl)-4-oxo-4-(1-piperidinyl)-1,3-(S)-butanediamine (IC50: 1.31 nM) [Senten 2004]; N1-(2,4-dimethoxybenzyl)-4-oxo-4-(1-piperidinyl)-1,3-(S)-butanediamine (IC50: 2.7 nM) [Senten 2004]; N1-(2-chlorobenzyl)-4-oxo-4-(1-piperidinyl)-1,3-(S)-butanediamine (IC50: 0.23 nM) [Senten 2004]
Inhibitors (-) in Homo sapiens: N1-(2-methoxybenzyl)-4-oxo-4-(1-piperidinyl)-1,3-(S)-butanediamine (IC50: 1.85 nM) [Senten 2004]; N1-(2-naphthylmethyl)-4-oxo-4-(1-piperidinyl)-1,3-(S)-butanediamine (IC50: 1.1 nM) [Senten 2004]; N1-(3-chlorobenzyl)-4-oxo-4-(1-piperidinyl)-1,3-(S)-butanediamine (IC50: 1.34 nM) [Senten 2004]; N1-(3-methoxybenzyl)-4-oxo-4-(1-piperidinyl)-1,3-(S)-butanediamine (IC50: 1.77 nM) [Senten 2004]; N1-(3-nitro-2-pyridinyl)-4-oxo-4-(1-piperidinyl)-1,3-(S)-butanediamine (IC50: 0.0235 mM) [Senten 2004]; N1-(4-chlorobenzyl)-4-oxo-4-(1-piperidinyl)-1,3-(S)-butanediamine (IC50: 0.48 nM) [Senten 2004]; N1-(4-chlorobenzyl)-N1-methyl-4-oxo-4-(1-piperidinyl)-1,3-butanediamine (IC50: 0.22 nm) [Senten 2004]; N1-(cyclohexylmethyl)-4-oxo-4-(1-piperidinyl)-1,3-(S)-butanediamine (IC50: 1.1 nM) [Senten 2004]; N1-benzyl-4-oxo-4-(1-piperidinyl)-1,3-(S)-butanediamine (IC50: 2.03 nM) [Senten 2004]; N1-cyclohexyl-4-oxo-4-(1-piperidinyl)-1,3-(S)-butanediamine (IC50: 18.6 nM) [Senten 2004]; N1-[2-(benzyloxy)benzyl]-4-oxo-4-(1-piperidinyl)-1,3-(S)-butanediamine (IC50: 0.39 nM) [Senten 2004]; N1-[4-(benzyloxy)benzyl]-4-oxo-4-(1-piperidinyl)-1,3-(S)-butanediamine (IC50: 0.41 nM) [Senten 2004]; N3-benzyl-4-oxo-4-(1-piperidinyl)-1,3-(S)-butanediamine dihydrobromide (IC50: 0.0125 mM) [Senten 2004]; (1R,S)-(2E)-2-(1-fluoro-2-[(2-phenylethyl)amino]ethylidene)cyclopentanecarbonitrile (IC50: 0.0361 mM, low inhibitory potential against EC 3.4.14.5) [Van der Veken 2005]; (1R,S)-(2E)-2-(1-fluoro-2-[(4-fluorobenzyl)amino]ethylidene)cyclopentanecarbonitrile (IC50: 0.0404 mM, low inhibitory potential against EC 3.4.14.5) [Van der Veken 2005]; (1R,S)-(2Z)-2-(1-fluoro-2-[(2-phenylethyl)amino]ethylidene)cyclopentanecarbonitrile (IC50: 0.0329 mM, low inhibitory potential against EC 3.4.14.5) [Van der Veken 2005]; (1R,S)-(2Z)-2-(1-fluoro-2-[(4-fluorobenzyl)amino]ethylidene)cyclopentanecarbonitrile (IC50: 0.0873 mM, low inhibitory potential against EC 3.4.14.5) [Van der Veken 2005]; 1-([(2-phenylethyl)amino]acetyl)-2-pyrrolidinecarbonitrile (0.0163 mM) [Van der Veken 2005]; 1-([(4-fluorobenzyl)amino]acetyl)-2-pyrrolidinecarbonitrile (IC50: 0.0255 mM) [Van der Veken 2005]; 1-benzyl-N-(2-cyclohexylidene-2-fluoroethyl)-4-piperidinamine (IC50: 0.00104 mM, low inhibitory potential against EC 3.4.14.5) [Van der Veken 2005]; 1-benzyl-N-(2-cyclopentylidene-2-fluoroethyl)-4-piperidinamine (IC50: 0.0013 mM, low inhibitory potential against EC 3.4.14.5) [Van der Veken 2005]; 1-benzyl-N-[2-oxo-2-(1-piperidinyl)ethyl]-4-piperidinamine (IC50: 0.0031 mM, low inhibitory potential against EC 3.4.14.5) [Van der Veken 2005]
Inhibitors (-) in Homo sapiens: 1-[(1-adamantylamino)acetyl]-2-pyrrolidinecarbonitrile (IC50: 0.1335 mM) [Van der Veken 2005]; benzyl 4-[(2-cyclohexylidene-2-fluoroethyl)amino]-1-piperidinecarboxylate (IC50: 0.0128 mM, low inhibitory potential against EC 3.4.14.5) [Van der Veken 2005]; N-(1,3-benzodioxol-5-ylmethyl)-2-cyclohexylidene-2-fluoroethanamine (IC50: 0.0129 mM, low inhibitory potential against EC 3.4.14.5) [Van der Veken 2005]; N-(1,3-benzodioxol-5-ylmethyl)-2-cyclopentylideneethanamine (0.0075 mM; IC50: 0.0075 mM, low inhibitory potential against EC 3.4.14.5, low inhibitory potential against EC 3.4.14.5) [Van der Veken 2005]; N-(2-cyclohexylidene-2-fluoroethyl)-1-adamantanamine (IC50: 0.0913 mM, low inhibitory potential against EC 3.4.14.5) [Van der Veken 2005]; N-(2-cyclohexylidene-2-fluoroethyl)-4-piperidinamine (IC50: 0.0042 mM, low inhibitory potential against EC 3.4.14.5) [Van der Veken 2005]; N-(2-cyclohexylidene-2-fluoroethyl)-N-(2-phenylethyl)-amine (IC50: 0.011 mM, low inhibitory potential against EC 3.4.14.5) [Van der Veken 2005]; N-(2-cyclohexylidene-2-fluoroethyl)-N-(4-fluorobenzyl)-amine (IC50: 0.0219 mM, low inhibitory potential against EC 3.4.14.5) [Van der Veken 2005]; N-(2-cyclohexylidene-2-fluoroethyl)-N-(4-methoxybenzyl)amine (IC50: 0.0134 mM, low inhibitory potential against EC 3.4.14.5) [Van der Veken 2005]; N-(2-cyclohexylidene-2-fluoroethyl)aniline (IC50: 0.1 mM, low inhibitory potential against EC 3.4.14.5) [Van der Veken 2005]; N-(2-cyclohexylidene-2-fluoroethyl)cyclohexanamine (IC50: 0.5 mM, low inhibitory potential against EC 3.4.14.5) [Van der Veken 2005]; N-(2-cyclopentylidene-2-fluoroethyl)-N-(2-phenylethyl)amine (IC50: 0.0272 mM, low inhibitory potential against EC 3.4.14.5) [Van der Veken 2005]; N-(2-cyclopentylidene-2-fluoroethyl)-N-(2-pyridinylethyl)amine (IC50: 0.0096 mM, low inhibitory potential against EC 3.4.14.5; IC50: 0.0157 mM, low inhibitory potential against EC 3.4.14.5) [Van der Veken 2005]; N-(2-cyclopentylidene-2-fluoroethyl)-N-(4-fluorobenzyl)amine (IC50: 0.0108 mM, low inhibitory potential against EC 3.4.14.5) [Van der Veken 2005]; N-(2-cyclopentylidene-2-fluoroethyl)-N-(4-methoxy-benzyl)amine (IC50: 0.0155 mM, low inhibitory potential against EC 3.4.14.5) [Van der Veken 2005]; N-(2-cyclopentylidene-2-fluoroethyl)cyclohexanamine (IC50: 0.09 mM, low inhibitory potential against EC 3.4.14.5) [Van der Veken 2005]; N-(2-cyclopentylideneethyl)cyclohexanamine (IC50: 0.062 mM; IC50: 0.062 mM, low inhibitory potential against EC 3.4.14.5, low inhibitory potential against EC 3.4.14.5) [Van der Veken 2005]
Inhibitors (-) in Homo sapiens: N-benzyl-2-cyclohexylidene-2-fluoroethanamine (IC50: 0.034 mM, low inhibitory potential against EC 3.4.14.5) [Van der Veken 2005]; N-benzyl-2-cyclopentylidene-2-fluoroethanamine (IC50: 0.0378 mM, low inhibitory potential against EC 3.4.14.5) [Van der Veken 2005]; N-benzyl-2-cyclopentylideneethanamine (IC50: 0.026 mM; IC50: 0.026 mM, low inhibitory potential against EC 3.4.14.5, low inhibitory potential against EC 3.4.14.5) [Van der Veken 2005]; N-benzyl-2-oxo-2-(1-piperidinyl)ethaneamine (IC50: 0.397 mM, low inhibitory potential against EC 3.4.14.5) [Van der Veken 2005]; N-benzyl-2-oxo-2-(1-pyrrolidinyl)ethaneamine (IC50: 0.5 mM) [Van der Veken 2005]; N-benzyl-2-thioxo-2-(1-piperidinyl)ethaneamine (IC50: 0.0484 mM, low inhibitory potential against EC 3.4.14.5) [Van der Veken 2005]; N-cyclohexyl-2-oxo-2-(1-piperidinyl)ethaneamine (IC50: 0.177 mM, low inhibitory potential against EC 3.4.14.5) [Van der Veken 2005]; N-cyclohexyl-2-oxo-2-(1-pyrrolidinyl)ethaneamine (IC50: 0.276 mM) [Van der Veken 2005]; N-cyclohexyl-2-thioxo-2-(1-piperidinyl)ethaneamine (IC50: 0.069 mM, low inhibitory potential against EC 3.4.14.5) [Van der Veken 2005]; N-cyclohexyl-2-thioxo-2-(1-pyrrolidinyl)ethaneamine (IC50: 0.092 mM, low inhibitory potential against EC 3.4.14.5) [Van der Veken 2005]; N-piperonyl-2-oxo-2-(1-piperidinyl)ethaneamine (IC50: 0.052 mM, low inhibitory potential against EC 3.4.14.5) [Van der Veken 2005]; N-piperonyl-2-oxo-2-(1-pyrrolidinyl)ethaneamine (IC50: 0.063 mM, low inhibitory potential against EC 3.4.14.5) [Van der Veken 2005]; N-piperonyl-2-thioxo-2-(1-piperidinyl)ethaneamine (IC50: 0.042 mM, low inhibitory potential against EC 3.4.14.5) [Van der Veken 2005]; N-piperonyl-2-thioxo-2-(1-pyrrolidinyl)ethaneamine (IC50: 0.067 mM, low inhibitory potential against EC 3.4.14.5) [Van der Veken 2005]; N1 -(2-cyclopentylidene-2-fluoroethyl)-N3,N3-dimethyl-1,3-propanediamine (IC50: 0.0537 mM, low inhibitory potential against EC 3.4.14.5) [Van der Veken 2005]; N1-(2-cyclohexylidene-2-fluoroethyl)-N3,N3-dimethyl-1,3-propanediamine (IC50: 0.0546 mM, low inhibitory potential against EC 3.4.14.5) [Van der Veken 2005]; (3S)-4-[(3aR,6aR)-hexahydrocyclopenta[b]pyrrol-1(2H)-yl]-4-oxobutane-1,3-diamine (AX8819, potent and selective inhibitor of DPP II) [Danilova 2007]; [(1R)-1-[[(2S)-2,4-diaminobutanoyl]amino]pentyl]boronic acid [Danilova 2007, Van der Veken 2007]; EDTA [Chen 2006]; (3S)-4-oxo-4-piperidin-1-ylbutane-1,3-diamine [Van der Veken 2007]
Inhibitors (-) in Homo sapiens: (3S)-N1-(4-chlorobenzyl)-4-oxo-4-piperidin-1-ylbutane-1,3-diamine (UAMC00039, potent and specific inhibitor) [Van der Veken 2007]; 1-benzyl-N-(2-cyclohexylidene-2-fluoroethyl)piperidin-4-amine [Van der Veken 2007]; 1-benzyl-N-(2-oxo-2-piperidin-1-ylethyl)piperidin-4-amine [Van der Veken 2007]; N2-cyclopentyl-N-[(diphenoxyphosphoryl)(phenyl)methyl]glycinamide [Van der Veken 2007]
Ki in Homo sapiens: 0.00017 mM for Lys thiazolidide (pH 7.5, 37°C) [Leiting 2003]; 0.00056 mM for Ile cyanothiazolidide (pH 7.5, 37°C) [Leiting 2003]; 0.00065 mM for Lys piperidide (pH 7.5, 37°C) [Leiting 2003]; 0.0097 mM for threo-Ile thiazolidide (pH 7.5, 37°C) [Leiting 2003]; 0.0153 mM for Val thiazolidide (pH 7.5, 37°C) [Leiting 2003]; 0.0408 mM for Diprotin A (pH 7.5, 37°C) [Leiting 2003]; 0.1 mM for Val pyrrolidide (above, pH 7.5, 37°C) [Leiting 2003]; 0.0006 mM for Phe-PSI[CS-N]-thiazolidine (pH 5.5, 30°C) [Stoeckel-Maschek 2000]; 0.00065 mM for Ala-PSI[CS-N]-thiazolidine (pH 5.5, 30°C) [Stoeckel-Maschek 2000]; 0.0009 mM for Val-PSI[CS-N]-thiazolidine (pH 5.5, 30°C) [Stoeckel-Maschek 2000]; 0.0011 mM for Ile-PSI[CS-N]-thiazolidine (pH 5.5, 30°C) [Stoeckel-Maschek 2000]; 0.0032 mM for Phe-thiazolidine (pH 5.5, 30°C) [Stoeckel-Maschek 2000]; 0.0033 mM for Ala-PSI[CS-N]-pyrrolidine (pH 5.5, 30°C) [Stoeckel-Maschek 2000]; 0.0044 mM for Ala-thiazolidine (pH 5.5, 30°C) [Stoeckel-Maschek 2000]; 0.0048 mM for Ile-PSI[CS-N]-pyrrolidine (pH 5.5, 30°C) [Stoeckel-Maschek 2000]; 0.0071 mM for Ile-thiazolidine (pH 5.5, 30°C) [Stoeckel-Maschek 2000]; 0.0073 mM for Phe-PSI[CS-N]-pyrrolidine (pH 5.5, 30°C) [Stoeckel-Maschek 2000]; 0.0077 mM for Val-thiazolidine (pH 5.5, 30°C) [Stoeckel-Maschek 2000]; 0.0082 mM for Val-PSI[CS-N]-pyrrolidine (pH 5.5, 30°C) [Stoeckel-Maschek 2000]; 0.0139 mM for Phe-pyrrolidine (pH 5.5, 30°C) [Stoeckel-Maschek 2000]; 0.0218 mM for Ala-pyrrolidine (pH 5.5, 30°C) [Stoeckel-Maschek 2000]; 0.0267 mM for Val-pyrrolidine (pH 5.5, 30°C) [Stoeckel-Maschek 2000]; 0.0302 mM for Ile-pyrrolidine (pH 5.5, 30°C) [Stoeckel-Maschek 2000]; 0.000052 mM for lysyl-piperidide (substrate: Lys-Ala-p-nitroanilide, pH 7.0, 37°C) [Maes 2005]; 0.000063 mM for lysyl-piperidide (substrate: Ala-Pro-p-nitroanilide, pH 7.0, 37°C) [Maes 2005]; 0.00095 mM for N-(4-chlorobenzyl)-4-oxo-4-(1-piperidinyl)-1,3-(S)-butane-diamine dihydrochloride (substrate: Lys-Ala-p-nitroanilide, pH 5.5, 37°C) [Maes 2005]; 0.001 mM for N-(4-chlorobenzyl)-4-oxo-4-(1-piperidinyl)-1,3-(S)-butane-diamine dihydrochloride (substrate: Lys-Ala-p-nitroanilide, pH 7.0, 37°C) [Maes 2005]; 0.00105 mM for N-(4-chlorobenzyl)-4-oxo-4-(1-piperidinyl)-1,3-(S)-butane-diamine dihydrochloride (substrate: Ala-Pro-p-nitroanilide, pH 7.0, 37°C) [Maes 2005]; 0.00145 mM for N-(4-chlorobenzyl)-4-oxo-4-(1-piperidinyl)-1,3-(S)-butane-diamine dihydrochloride (substrate: Ala-Pro-p-nitroanilide, pH 5.5, 37°C) [Maes 2005]; 0.00172 mM for lysyl-piperidide (substrate: Lys-Ala-p-nitroanilide, pH 5.5, 37°C) [Maes 2005]
Ki in Homo sapiens: 0.00264 mM for lysyl-piperidide (substrate: Ala-Pro-p-nitroanilide, pH 5., 37°C) [Maes 2005]; 0.000082 mM for N-(4-chlorobenzyl)-4-oxo-4-(1-piperidinyl)-1,3-(S)-butane-diamine dihydrochloride [Maes 2006]
IC50 in Homo sapiens: 0.00000022 mM for N1-(4-chlorobenzyl)-N1-methyl-4-oxo-4-(1-piperidinyl)-1,3-butanediamine (IC50: 0.22 nm) [Senten 2004]; 0.00000023 mM for N1-(2-chlorobenzyl)-4-oxo-4-(1-piperidinyl)-1,3-(S)-butanediamine (IC50: 0.23 nM) [Senten 2004]; 0.00000039 mM for (3S)-N1-(4-chlorobenzyl)-4-(4-fluoropiperidin-1-yl)-4-oxobutane-1,3-diamine (IC50: 0.39 nM) [Senten 2004]; 0.00000039 mM for N1-[2-(benzyloxy)benzyl]-4-oxo-4-(1-piperidinyl)-1,3-(S)-butanediamine (IC50: 0.39 nM) [Senten 2004]; 0.00000041 mM for N1-[4-(benzyloxy)benzyl]-4-oxo-4-(1-piperidinyl)-1,3-(S)-butanediamine (IC50: 0.41 nM) [Senten 2004]; 0.00000048 mM for N1-(4-chlorobenzyl)-4-oxo-4-(1-piperidinyl)-1,3-(S)-butanediamine (IC50: 0.48 nM) [Senten 2004]; 0.00000055 mM for (3S)-N1-(4-chlorobenzyl)-4-(4-methylpiperidin-1-yl)-4-oxobutane-1,3-diamine (IC50: 0.55 nM) [Senten 2004]; 0.0000006 mM for N1,N1-dibenzyl-4-oxo-4-(1-piperidinyl)-1,3-(S)-butanediamine (IC50: 0.6 nM) [Senten 2004]; 0.00000066 mM for N1 -(4-methoxybenzyl)-4-oxo-4-(1-piperidinyl)-1,3-(S)-butanediamine (IC50: 0.66 nM) [Senten 2004]; 0.00000075 mM for 4-oxo-4-(1-piperidinyl)-N1-(4-pyridinylmethyl)-1,3-(S)-butanediamine (IC50: 0.75 nM) [Senten 2004]; 0.0000008 mM for 4-oxo-4-(1-piperidinyl)-N1-(2-thienylmethyl)-1,3-(S)-butanediamine (IC50: 0.8 nM) [Senten 2004]; 0.0000009 mM for 4-oxo-N1-(2-phenylethyl)-4-(1-piperidinyl)-1,3-(S)-butanediamine (IC50: 0.9 nM) [Senten 2004]; 0.0000011 mM for (3S)-N1-(4-chlorobenzyl)-4-oxo-4-piperidin-1-ylbutane-1,3-diamine (IC50: 1.1 nM) [Senten 2004]; 0.0000011 mM for N1-(2-naphthylmethyl)-4-oxo-4-(1-piperidinyl)-1,3-(S)-butanediamine (IC50: 1.1 nM) [Senten 2004]; 0.0000011 mM for N1-(cyclohexylmethyl)-4-oxo-4-(1-piperidinyl)-1,3-(S)-butanediamine (IC50: 1.1 nM) [Senten 2004]; 0.00000113 mM for (3S)-N1-(4-chlorobenzyl)-4-(3-methylpiperidin-1-yl)-4-oxobutane-1,3-diamine (IC50: 1.13 nM) [Senten 2004]; 0.00000131 mM for N1-(1-naphthylmethyl)-4-oxo-4-(1-piperidinyl)-1,3-(S)-butanediamine (IC50: 1.31 nM) [Senten 2004]; 0.00000134 mM for N1-(3-chlorobenzyl)-4-oxo-4-(1-piperidinyl)-1,3-(S)-butanediamine (IC50: 1.34 nM) [Senten 2004]; 0.00000177 mM for N1-(3-methoxybenzyl)-4-oxo-4-(1-piperidinyl)-1,3-(S)-butanediamine (IC50: 1.77 nM) [Senten 2004]; 0.00000185 mM for N1-(2-methoxybenzyl)-4-oxo-4-(1-piperidinyl)-1,3-(S)-butanediamine (IC50: 1.85 nM) [Senten 2004]; 0.00000191 mM for 4-oxo-N1-(3-phenylpropyl)-4-(1-piperidinyl)-1,3-(S)-butanediamine (IC50: 1.91 nM) [Senten 2004]; 0.00000203 mM for N1-benzyl-4-oxo-4-(1-piperidinyl)-1,3-(S)-butanediamine (IC50: 2.03 nM) [Senten 2004]
IC50 in Homo sapiens: 0.0000023 mM for (3S)-N1-(4-chlorobenzyl)-4-(2-methylpiperidin-1-yl)-4-oxobutane-1,3-diamine (IC50: 2.3 nM) [Senten 2004]; 0.0000027 mM for 3-((3-(S)-amino-4-oxo-4-(1-piperidinyl)butyl)aminomethyl)-benzonitrile (IC50: 2.7 nM) [Senten 2004]; 0.0000027 mM for N1-(2,4-dimethoxybenzyl)-4-oxo-4-(1-piperidinyl)-1,3-(S)-butanediamine (IC50: 2.7 nM) [Senten 2004]; 0.000004 mM for 1-[(2S)-2-amino-4-(benzylamino)butanoyl]piperidine-2-carbonitrile (IC50: 4.0 nM) [Senten 2004]; 0.0000042 mM for N1,N1-di(4-chlorobenzyl)-4-oxo-4-(1-piperidinyl)-1,3-(S)-butanediamine (IC50: 4.2 nM) [Senten 2004]; 0.0000065 mM for 1-[(2S)-2-amino-4-[(4-chlorobenzyl)amino]butanoyl]piperidine-2-carbonitrile (IC50: 6.5 nM) [Senten 2004]; 0.0000065 mM for 1-((2S)-2-amino-4-[(4-chlorobenzyl)amino]butanoyl)piperidine-2-carbonitrile (IC50: 6.5 nM) [Senten 2004]; 0.0000186 mM for N1-cyclohexyl-4-oxo-4-(1-piperidinyl)-1,3-(S)-butanediamine (IC50: 18.6 nM) [Senten 2004]; 0.0000547 mM for 1-[(2S)-2-amino-4-[(4-chlorobenzyl)amino]butanoyl]piperidin-3-ol (IC50: 54.7 nM) [Senten 2004]; 0.0000547 mM for 1-((2S)-2-amino-4-((4-chlorobenzyl)amino)butanoyl)piperidin-3-ol (IC50: 54.7 nM) [Senten 2004]; 0.000085 mM for 4-oxo-4-(1-piperidinyl)-N1 -(4-piperidinyl)-1,3-(S)-butanedi-amine (IC50: 85 nM) [Senten 2004]; 0.000113 mM for 1-[(2S)-2-amino-4-[(4-chlorobenzyl)amino]butanoyl]piperidin-4-ol (IC50: 113 nM) [Senten 2004]; 0.000113 mM for 1-((2S)-2-amino-4-[(4-chlorobenzyl)amino]butanoyl)piperidin-4-ol (IC50: 113 nM) [Senten 2004]; 0.0015 mM for 4-oxo-N1-phenyl-4-(1-piperidinyl)-1,3-(S)-butanediamine (IC50: 0.0015 mM) [Senten 2004]; 0.0015 mM for N-[3-(S)-amino-4-oxo-4-(1-piperidinyl)butyl]acetamide (IC50: 0.0015 mM) [Senten 2004]; 0.0018 mM for N-[3-(S)-amino-4-oxo-4-(1-piperidinyl)butyl]guanidine bis-(trifluoroacetate) (IC50: 0.0018 mM) [Senten 2004]; 0.0046 mM for 6-((3-(S)-amino-4-oxo-4-(1-piperidinyl)butyl)amino)nicotinonitrile (IC50: 0.0046 mM) [Senten 2004]; 0.0074 mM for N-[3-amino-4-oxo-4-(1-piperidinyl)butyl]benzamide (IC50: 0.0074 mM) [Senten 2004]; 0.0074 mM for N-[3-amino-1-(S)-(1-piperidinylcarbonyl)propyl]guanidine bis-(trifluoroacetate) (IC50: 0.0074 mM) [Senten 2004]; 0.0125 mM for N3-benzyl-4-oxo-4-(1-piperidinyl)-1,3-(S)-butanediamine dihydrobromide (IC50: 0.0125 mM) [Senten 2004]; 0.017 mM for 4-oxo-4-(1-piperidinyl)-N3-(4-piperidinyl)-1,3-(S)-butanediamine (IC50: 0.017 mM) [Senten 2004]; 0.0235 mM for N1-(3-nitro-2-pyridinyl)-4-oxo-4-(1-piperidinyl)-1,3-(S)-butanediamine (IC50: 0.0235 mM) [Senten 2004]
IC50 in Homo sapiens: 0.62 mM for (3S)-N1-(4-chlorobenzyl)-4-(3-fluoropiperidin-1-yl)-4-oxobutane-1,3-diamine (IC50: 0.62 nM) [Senten 2004]; 2.3 mM for (3S)-N1-(4-chlorobenzyl)-4-(2-methylpiperidin-1-yl)-4-oxobutane-1,3-diamine (IC50: 2.3 mM) [Senten 2004]; 0.00104 mM for 1-benzyl-N-(2-cyclohexylidene-2-fluoroethyl)-4-piperidinamine (IC50: 0.00104 mM, low inhibitory potential against EC 3.4.14.5) [Van der Veken 2005]; 0.0013 mM for 1-benzyl-N-(2-cyclopentylidene-2-fluoroethyl)-4-piperidinamine (IC50: 0.0013 mM, low inhibitory potential against EC 3.4.14.5) [Van der Veken 2005]; 0.0031 mM for 1-benzyl-N-[2-oxo-2-(1-piperidinyl)ethyl]-4-piperidinamine (IC50: 0.0031 mM, low inhibitory potential against EC 3.4.14.5) [Van der Veken 2005]; 0.0042 mM for N-(2-cyclohexylidene-2-fluoroethyl)-4-piperidinamine (IC50: 0.0042 mM, low inhibitory potential against EC 3.4.14.5) [Van der Veken 2005]; 0.0075 mM for N-(1,3-benzodioxol-5-ylmethyl)-2-cyclopentylideneethanamine (IC50: 0.0075 mM, low inhibitory potential against EC 3.4.14.5, low inhibitory potential against EC 3.4.14.5) [Van der Veken 2005]; 0.0096 mM for N-(2-cyclopentylidene-2-fluoroethyl)-N-(2-pyridinylethyl)amine (IC50: 0.0096 mM, low inhibitory potential against EC 3.4.14.5) [Van der Veken 2005]; 0.0108 mM for N-(2-cyclopentylidene-2-fluoroethyl)-N-(4-fluorobenzyl)amine (IC50: 0.0108 mM, low inhibitory potential against EC 3.4.14.5) [Van der Veken 2005]; 0.011 mM for N-(2-cyclohexylidene-2-fluoroethyl)-N-(2-phenylethyl)-amine (IC50: 0.011 mM, low inhibitory potential against EC 3.4.14.5) [Van der Veken 2005]; 0.0128 mM for benzyl 4-[(2-cyclohexylidene-2-fluoroethyl)amino]-1-piperidinecarboxylate (IC50: 0.0128 mM, low inhibitory potential against EC 3.4.14.5) [Van der Veken 2005]; 0.0129 mM for N-(1,3-benzodioxol-5-ylmethyl)-2-cyclohexylidene-2-fluoroethanamine (IC50: 0.0129 mM, low inhibitory potential against EC 3.4.14.5) [Van der Veken 2005]; 0.0134 mM for N-(2-cyclohexylidene-2-fluoroethyl)-N-(4-methoxybenzyl)amine (IC50: 0.0134 mM, low inhibitory potential against EC 3.4.14.5) [Van der Veken 2005]; 0.0155 mM for N-(2-cyclopentylidene-2-fluoroethyl)-N-(4-methoxy-benzyl)amine (IC50: 0.0155 mM, low inhibitory potential against EC 3.4.14.5) [Van der Veken 2005]; 0.0157 mM for N-(2-cyclopentylidene-2-fluoroethyl)-N-(2-pyridinylethyl)amine (IC50: 0.0157 mM, low inhibitory potential against EC 3.4.14.5) [Van der Veken 2005]; 0.0219 mM for N-(2-cyclohexylidene-2-fluoroethyl)-N-(4-fluorobenzyl)-amine (IC50: 0.0219 mM, low inhibitory potential against EC 3.4.14.5) [Van der Veken 2005]
IC50 in Homo sapiens: 0.0255 mM for 1-([(4-fluorobenzyl)amino]acetyl)-2-pyrrolidinecarbonitrile (IC50: 0.0255 mM) [Van der Veken 2005]; 0.026 mM for N-benzyl-2-cyclopentylideneethanamine (IC50: 0.026 mM) [Van der Veken 2005]; 0.026 mM for N-benzyl-2-cyclopentylideneethanamine (IC50: 0.026 mM, low inhibitory potential against EC 3.4.14.5, low inhibitory potential against EC 3.4.14.5) [Van der Veken 2005]; 0.0272 mM for N-(2-cyclopentylidene-2-fluoroethyl)-N-(2-phenylethyl)amine (IC50: 0.0272 mM, low inhibitory potential against EC 3.4.14.5) [Van der Veken 2005]; 0.0329 mM for (1R,S)-(2Z)-2-(1-fluoro-2-[(2-phenylethyl)amino]ethylidene)cyclopentanecarbonitrile (IC50: 0.0329 mM, low inhibitory potential against EC 3.4.14.5) [Van der Veken 2005]; 0.034 mM for N-benzyl-2-cyclohexylidene-2-fluoroethanamine (IC50: 0.034 mM, low inhibitory potential against EC 3.4.14.5) [Van der Veken 2005]; 0.0361 mM for (1R,S)-(2E)-2-(1-fluoro-2-[(2-phenylethyl)amino]ethylidene)cyclopentanecarbonitrile (IC50: 0.0361 mM, low inhibitory potential against EC 3.4.14.5) [Van der Veken 2005]; 0.0378 mM for N-benzyl-2-cyclopentylidene-2-fluoroethanamine (IC50: 0.0378 mM, low inhibitory potential against EC 3.4.14.5) [Van der Veken 2005]; 0.0404 mM for (1R,S)-(2E)-2-(1-fluoro-2-[(4-fluorobenzyl)amino]ethylidene)cyclopentanecarbonitrile (IC50: 0.0404 mM, low inhibitory potential against EC 3.4.14.5) [Van der Veken 2005]; 0.042 mM for N-piperonyl-2-thioxo-2-(1-piperidinyl)ethaneamine (IC50: 0.042 mM, low inhibitory potential against EC 3.4.14.5) [Van der Veken 2005]; 0.0484 mM for N-benzyl-2-thioxo-2-(1-piperidinyl)ethaneamine (IC50: 0.0484 mM, low inhibitory potential against EC 3.4.14.5) [Van der Veken 2005]; 0.052 mM for N-piperonyl-2-oxo-2-(1-piperidinyl)ethaneamine (IC50: 0.052 mM, low inhibitory potential against EC 3.4.14.5) [Van der Veken 2005]; 0.0537 mM for N1 -(2-cyclopentylidene-2-fluoroethyl)-N3,N3-dimethyl-1,3-propanediamine (IC50: 0.0537 mM, low inhibitory potential against EC 3.4.14.5) [Van der Veken 2005]; 0.0546 mM for N1-(2-cyclohexylidene-2-fluoroethyl)-N3,N3-dimethyl-1,3-propanediamine (IC50: 0.0546 mM, low inhibitory potential against EC 3.4.14.5) [Van der Veken 2005]; 0.062 mM for N-(2-cyclopentylideneethyl)cyclohexanamine (IC50: 0.062 mM) [Van der Veken 2005]; 0.062 mM for N-(2-cyclopentylideneethyl)cyclohexanamine (IC50: 0.062 mM, low inhibitory potential against EC 3.4.14.5, low inhibitory potential against EC 3.4.14.5) [Van der Veken 2005]; 0.063 mM for N-piperonyl-2-oxo-2-(1-pyrrolidinyl)ethaneamine (IC50: 0.063 mM, low inhibitory potential against EC 3.4.14.5) [Van der Veken 2005]

Enzyme: EC 3.4.14.2: dipeptidyl-peptidase II.
Class: Hydrolases > Acting on peptide bonds (peptidases) > Dipeptidyl-peptidases and tripeptidyl-peptidases
Synonyms: More, quiescent cell proline dipeptidase, dipeptidyl peptidase II, dipeptidyl-aminopeptidase II, peptidase, dipeptidyl, II, dipeptidylpeptidase II, dipeptidyl aminopeptidase II, dipeptidyl arylamidase II, carboxytripeptidase, GPA, DPP II, QPP, DP II, DPP-II, dipeptidyl peptidase, seprase, DPPII, fibroblast activation protein alpha, DPP2, DPP7, DPP, brain dipeptidyl aminopeptidase A, DPPV, dipeptidyl peptidase 2
Protein in Homo sapiens: studied in [Mantle 1991, Sakai 1987, Nagatsu 1985, Gossrau 1980, Stoeckel-Maschek 2000, Maes 2006, Senten 2004, Van der Veken 2005, Danilova 2007, Chen 2006, Van der Veken 2007, Sentandreu 2007a, Bista 2008]; DPP7 (Q9UHL4) [Leiting 2003, Maes 2005, Maes 2007]; patients with Sjorgren's syndrome and healthy subjects [Sohar 2005]

References:
[Mantle 1991] Mantle, D. Characterization of dipeptidyl and tripeptidyl aminopeptidases in human kidney soluble fraction (1991), Clin. Chim. Acta, 196, 135-142.
[Sakai 1987] Sakai, T.; Kojima, K. Rapid chromatographic purification of dipeptidyl-aminopeptidase II from human kidney (1987), J. Chromatogr., 416, 131-137.
[Nagatsu 1985] Nagatsu, T.; Sakai, T.; Kojima, K.; Araki, E.; Sakakibara, S.; Fukasawa, K.; Harada, M. A sensitive and specific assay for dipeptidyl-aminopeptidase II in serum and tissues by liquid chromatography-fluorometry (1985), Anal. Biochem., 147, 80-85.
[Gossrau 1980] Gossrau, R.; Lojda, Z. Study on dipeptidylpeptidase II (DPP II) (1980), Histochemistry, 70, 53-76.
[Leiting 2003] Leiting, B.; Pryor, K.D.; Wu, J.K.; Marsilio, F.; Patel, R.A.; Craik, C.S.; Ellman, J.A.; Cummings, R.T.; Thornberry, N.A. Catalytic properties and inhibition of proline-specific dipeptidyl peptidases II, IV and VII (2003), Biochem. J., 371, 525-532.
[Stoeckel-Maschek 2000] Stoeckel-Maschek, A.; Mrestani-Klaus, C.; Stiebitz, B.; Demuth, H.U.; Neubert, K. Thioxo amino acid pyrrolidides and thiazolidides: new inhibitors of proline specific peptidases (2000), Biochim. Biophys. Acta, 1479, 15-31.
[Sohar 2005] Sohar, N.; Sohar, I.; Hammer, H. Lysosomal enzyme activities: new potential markers for Sjoegrens syndrome (2005), Clin. Biochem., 38, 1120-1126.
[Maes 2005] Maes, M.B.; Lambeir, A.M.; Gilany, K.; Senten, K.; Van der Veken, P.; Leiting, B.; Augustyns, K.; Scharpe, S.; De Meester, I. Kinetic investigation of human dipeptidyl peptidase II (DPPII)-mediated hydrolysis of dipeptide derivatives and its identification as quiescent cell proline dipeptidase (QPP)/dipeptidyl peptidase 7 (DPP7) (2005), Biochem. J., 386, 315-324.
[Maes 2006] Maes, M.B.; Martinet, W.; Schrijvers, D.M.; Van der Veken, P.; De Meyer, G.R.; Augustyns, K.; Lambeir, A.M.; Scharpe, S.; De Meester, I. Dipeptidyl peptidase II and leukocyte cell death (2006), Biochem. Pharmacol., 72, 70-79.
[Senten 2004] Senten, K.; van der Veken, P.; De Meester, I.; Lambeir, A.M.; Scharpe, S.; Haemers, A.; Augustyns, K. gamma-Amino-substituted analogues of 1-[(S)-2,4-diaminobutanoyl]piperidine as highly potent and selective dipeptidyl peptidase II inhibitors (2004), J. Med. Chem., 47, 2906-2916.
[Van der Veken 2005] Van der Veken, P.; Senten, K.; Kertesz, I.; De Meester, I.; Lambeir, A.M.; Maes, M.B.; Scharpe, S.; Haemers, A.; Augustyns, K. Fluoro-olefins as peptidomimetic inhibitors of dipeptidyl peptidases (2005), J. Med. Chem., 48, 1768-1780.
[Danilova 2007] Danilova, O.; Li, B.; Szardenings, A.K.; Huber, B.T.; Rosenblum, J.S. Synthesis and activity of a potent, specific azabicyclo[3.3.0]-octane-based DPP II inhibitor (2007), Bioorg. Med. Chem. Lett., 17, 507-510.
[Chen 2006] Chen, D.; Kennedy, A.; Wang, J.Y.; Zeng, W.; Zhao, Q.; Pearl, M.; Zhang, M.; Suo, Z.; Nesland, J.M.; Qiao, Y.; Ng, A.K.; Hirashima, N.; Yamane, T.; Mori, Y.; Mitsumata, M.; Ghersi, G.; Chen, W.T. Activation of EDTA-resistant gelatinases in malignant human tumors (2006), Cancer Res., 66, 9977-9985.
[Maes 2007] Maes, M.B.; Scharpe, S.; De Meester, I. Dipeptidyl peptidase II (DPPII), a review (2007), Clin. Chim. Acta, 380, 31-49.
[Van der Veken 2007] Van der Veken, P.; Haemers, A.; Augustyns, K. Prolyl peptidases related to dipeptidyl peptidase IV: potential of specific inhibitors in drug discovery (2007), Curr. Top. Med. Chem., 7, 621-635.
[Sentandreu 2007a] Sentandreu, M.A.; Toldra, F. Oligopeptides hydrolysed by muscle dipeptidyl peptidases can generate angiotensin-I converting enzyme inhibitory dipeptides (2007), Eur. Food Res. Technol., 224, 785-790.
[Bista 2008] Bista, P.; Mele, D.A.; Baez, D.V.; Huber, B.T. Lymphocyte quiescence factor Dpp2 is transcriptionally activated by KLF2 and TOB1 (2008), Mol. Immunol., 45, 3618-3623.